Ganglioside GM1b(NeuGc)(d20:1(4E))

SwissLipids class SLM:000758535.
Synonyms: alpha-N-glycoloylneuraminosyl-(2->3)-beta-D-galactosyl-(1->3)-N-acetyl-beta-D-galactosaminyl-(1->4)-beta-D-galactosyl-(1->4)-beta-D-glucosyl-(1<->1')-ceramide(d20:1(4E))(1-)
Parent class: alpha-N-glycoloylneuraminosyl-(2->3)-beta-D-galactosyl-(1->3)-N-acetyl-beta-D-galactosaminyl-(1->4)-beta-D-galactosyl-(1->4)-beta-D-glucosyl-(11')-ceramide(1-)
Formula: C58H99N3O32R
SMILES: O[C@H]1[C@H]([C@H](O[C@H]([C@@H]1O)O[C@@H]2[C@H](O[C@@H](OC[C@@H]([C@@H](/C=C/CCCCCCCCCCCCCCC)O)NC(*)=O)[C@@H]([C@H]2O)O)CO)CO)O[C@H]3[C@@H]([C@H]([C@@H](O)[C@H](O3)CO)O[C@H]4[C@@H]([C@@H](O[C@]5(O[C@]([C@@H]([C@H](C5)O)NC(CO)=O)([C@@H]([C@H](O)CO)O)[H])C([O-])=O)[C@H]([C@H](O4)CO)O)O)NC(C)=O
ChEBI: CHEBI:141976
Lipid structures in the class: 85